N-acetylglucosamine-6-phosphate deacetylase
EC 3.5.1.25
Class: Hydrolases > Acting on carbon-nitrogen bonds, other than peptide bonds > In linear amides
Systematic name: N-acetyl-D-glucosamine-6-phosphate amidohydrolase
Also called: acetylglucosamine phosphate deacetylase; acetylaminodeoxyglucosephosphate acetylhydrolase; 2-acetamido-2-deoxy-D-glucose-6-phosphate amidohydrolase

Reaction
  N-acetyl-D-glucosamine 6-phosphate + H2O = D-glucosamine 6-phosphate + acetate

Reactions in KEGG
  N-Acetyl-D-glucosamine 6-phosphate + H2O <=> D-Glucosamine 6-phosphate + Acetate (R02059)

Substrates
  N-acetyl-D-glucosamine 6-phosphate; H2O

Products
  D-glucosamine 6-phosphate; acetate

Pathways
  Amino sugar and nucleotide sugar metabolism (map00520)
  Metabolic pathways (map01100)

Orthologs
  N-acetylglucosamine-6-phosphate deacetylase (nagA, AMDHD2, K01443): human AMDHD2; E. coli nagA

History
  EC 3.5.1.25 created 1972 (EC 3.5.1.80 created 1999, incorporated 2002)

References
  White RJ and Pasternak CA. The purification and properties of N-acetylglucosamine 6-phosphate deacetylase from Escherichia coli. Biochem J 105:121-5 (1967) PMID:4861885
  Yamano N et al. Purification and characterization of N-acetylglucosamine 6-phosphate deacetylase with activity against N-acetylglucosamine from Vibrio cholerae non-O1. Biosci Biotechnol Biochem 60:1320-3 (1996) PMID:8987551
